RHEA:11788: aspartate dehydrogenase

Enzyme classification: EC 1.4.1.21, aspartate dehydrogenase
Equation: L-aspartate + NAD(+) + H2O = oxaloacetate + NH4(+) + NADH + H(+)
Left side:
- L-aspartate [L-aspartate(1−)]: CHEBI:29991; formula C4H6NO4, charge -1; SMILES [NH3+][C@@H](CC(=O)[O-])C(=O)[O-]
- NAD(+) [NAD(1−)]: CHEBI:57540; formula C21H26N7O14P2, charge -1; SMILES NC(=O)c1ccc[n+]([C@@H]2O[C@H](COP(=O)([O-])OP(=O)([O-])OC[C@H]3O[C@@H](n4cnc5c(N)ncnc54)[C@H](O)[C@@H]3O)[C@@H](O)[C@H]2O)c1
- H2O [water]: CHEBI:15377; formula H2O, charge 0; SMILES O
Right side:
- oxaloacetate [oxaloacetate(2−)]: CHEBI:16452; formula C4H2O5, charge -2; SMILES O=C([O-])CC(=O)C(=O)[O-]
- NH4(+) [ammonium]: CHEBI:28938; formula H4N, charge 1; SMILES [NH4+]
- NADH [NADH(2−)]: CHEBI:57945; formula C21H27N7O14P2, charge -2; SMILES NC(=O)C1=CN([C@@H]2O[C@H](COP(=O)([O-])OP(=O)([O-])OC[C@H]3O[C@@H](n4cnc5c(N)ncnc54)[C@H](O)[C@@H]3O)[C@@H](O)[C@H]2O)C=CC1
- H(+) [hydron]: CHEBI:15378; formula H, charge 1; SMILES [H+]
Reaction SMILES (left to right): [NH3+][C@@H](CC(=O)[O-])C(=O)[O-].NC(=O)C1=CC=C[N+]([C@@H]2O[C@H](COP(=O)([O-])OP(=O)([O-])OC[C@H]3O[C@@H](N4C=NC5=C4N=CN=C5N)[C@H](O)[C@@H]3O)[C@@H](O)[C@H]2O)=C1.[H]O[H]>>O=C([O-])CC(=O)C(=O)[O-].[H][N+]([H])([H])[H].NC(=O)C1=CN([C@@H]2O[C@H](COP(=O)([O-])OP(=O)([O-])OC[C@H]3O[C@@H](N4C=NC5=C4N=CN=C5N)[C@H](O)[C@@H]3O)[C@@H](O)[C@H]2O)C=CC1.[H+]
Status: approved, chemically balanced.
Gene Ontology function: GO:0033735 L-aspartate dehydrogenase [NAD(P)+] activity
Cross-references: MetaCyc 1.4.1.21-RXN; KEGG R07164
Comment: Multi-step reaction: RHEA:42440 and RHEA:62116 Published in: Itoh, N., Yachi, C. and Kudome, T. Determining a novel NAD+-dependent amine dehydrogenase with a broad substrate range from Streptomyces virginiae IFO 12827: purification and characterization. Journal of Molecular Catalysis B: Enzymatic 10 (2000) 281–290. DOI:10.1016/S1381-1177(00)00111-9
Specific form of: an L-alpha-amino acid + NAD(+) + H2O = a 2-oxocarboxylate + NH4(+) + NADH + H(+) (RHEA:10396)

Enzymes curated in Swiss-Prot (54 proteins, 50 organisms):
- Archaeoglobus fulgidus (strain ATCC 49558 / DSM 4304 / JCM 9628 / NBRC 100126 / VC-16): nadX, L-aspartate dehydrogenase (O28440; experimental; PMID:16731057)
- Streptomyces virginiae (Streptomyces cinnamonensis): ADK75_29445, Amine dehydrogenase (A0A0L8M630; experimental)
- Thermotoga maritima (strain ATCC 43589 / DSM 3109 / JCM 10099 / NBRC 100826 / MSB8): nadX, L-aspartate dehydrogenase (Q9X1X6; experimental; PMID:12496312)
- Acinetobacter baumannii (strain AB0057): nadX, L-aspartate dehydrogenase (B7I8C4; by sequence model)
- Acinetobacter baumannii (strain AB307-0294): nadX, L-aspartate dehydrogenase (B7GY04; by sequence model)
- Acinetobacter baumannii (strain ACICU): nadX, L-aspartate dehydrogenase (B2HVA8; by sequence model)
- Acinetobacter baumannii (strain ATCC 17978 / DSM 105126 / CIP 53.77 / LMG 1025 / NCDC KC755 / 5377): nadX, L-aspartate dehydrogenase (A3M394; by sequence model)
- Acinetobacter baumannii (strain AYE): nadX, L-aspartate dehydrogenase (B0V9I9; by sequence model)
- Acinetobacter baylyi (strain ATCC 33305 / BD413 / ADP1): nadX, L-aspartate dehydrogenase (Q6FDH0; by sequence model)
- Bordetella bronchiseptica (strain ATCC BAA-588 / NCTC 13252 / RB50) (Alcaligenes bronchisepticus): nadX3, L-aspartate dehydrogenase 3 (Q7WE57; by sequence model); nadX2, L-aspartate dehydrogenase 2 (Q7WLJ8; by sequence model); nadX1, L-aspartate dehydrogenase 1 (Q7WQR6; by sequence model)
- Bordetella parapertussis (strain 12822 / ATCC BAA-587 / NCTC 13253): nadX1, L-aspartate dehydrogenase 1 (Q7W1T9; by sequence model); nadX2, L-aspartate dehydrogenase 2 (Q7W850; by sequence model)
- Bordetella pertussis (strain Tohama I / ATCC BAA-589 / NCTC 13251): nadX1, L-aspartate dehydrogenase 1 (Q7VS76; by sequence model); nadX2, L-aspartate dehydrogenase 2 (Q7VX83; by sequence model)
- Bradyrhizobium diazoefficiens (strain JCM 10833 / BCRC 13528 / IAM 13628 / NBRC 14792 / USDA 110): nadX, L-aspartate dehydrogenase (Q89FY1; by sequence model)
- Brucella anthropi (strain ATCC 49188 / DSM 6882 / CCUG 24695 / JCM 21032 / LMG 3331 / NBRC 15819 / NCTC 12168 / Alc 37) (Ochrobactrum anthropi): nadX, L-aspartate dehydrogenase (A6X792; by sequence model)
- Burkholderia lata (strain ATCC 17760 / DSM 23089 / LMG 22485 / NCIMB 9086 / R18194 / 383): nadX, L-aspartate dehydrogenase (Q397Y5; by sequence model)
- Burkholderia mallei (strain ATCC 23344): nadX, L-aspartate dehydrogenase (Q62BI3; by sequence model)
- Burkholderia mallei (strain NCTC 10229): nadX, L-aspartate dehydrogenase (A2RXI5; by sequence model)
- Burkholderia mallei (strain NCTC 10247): nadX, L-aspartate dehydrogenase (A3MD35; by sequence model)
- Burkholderia mallei (strain SAVP1): nadX, L-aspartate dehydrogenase (A1UVC0; by sequence model)
- Burkholderia pseudomallei (strain 1106a): nadX, L-aspartate dehydrogenase (A3P4L6; by sequence model)
- Burkholderia pseudomallei (strain 1710b): nadX, L-aspartate dehydrogenase (Q3JFK2; by sequence model)
- Burkholderia pseudomallei (strain 668): nadX, L-aspartate dehydrogenase (A3NIZ0; by sequence model)
- Burkholderia pseudomallei (strain K96243): nadX, L-aspartate dehydrogenase (Q63LV9; by sequence model)
- Burkholderia thailandensis (strain ATCC 700388 / DSM 13276 / CCUG 48851 / CIP 106301 / E264): nadX, L-aspartate dehydrogenase (Q2T559; by sequence model)
- Cupriavidus necator (strain ATCC 17699 / DSM 428 / KCTC 22496 / NCIMB 10442 / H16 / Stanier 337) (Ralstonia eutropha): nadX, L-aspartate dehydrogenase (Q0K391; by sequence model)
- Cupriavidus taiwanensis (strain DSM 17343 / BCRC 17206 / CCUG 44338 / CIP 107171 / LMG 19424 / R1) (Ralstonia taiwanensis (strain LMG 19424)): nadX, L-aspartate dehydrogenase (B3R8S4; by sequence model)
- Methanocaldococcus jannaschii (strain ATCC 43067 / DSM 2661 / JAL-1 / JCM 10045 / NBRC 100440) (Methanococcus jannaschii): nadX, L-aspartate dehydrogenase (Q58325; by sequence model)
- Methanocella arvoryzae (strain DSM 22066 / NBRC 105507 / MRE50): nadX, L-aspartate dehydrogenase (Q0W7E0; by sequence model)
- Methanococcoides burtonii (strain DSM 6242 / NBRC 107633 / OCM 468 / ACE-M): nadX, L-aspartate dehydrogenase (Q12VF1; by sequence model)
- Methanococcus aeolicus (strain ATCC BAA-1280 / DSM 17508 / OCM 812 / Nankai-3): nadX, L-aspartate dehydrogenase (A6UVA8; by sequence model)
- Methanococcus maripaludis (strain C5 / ATCC BAA-1333): nadX, L-aspartate dehydrogenase (A4FY69; by sequence model)
- Methanococcus maripaludis (strain C6 / ATCC BAA-1332): nadX, L-aspartate dehydrogenase (A9A7M3; by sequence model)
- Methanococcus maripaludis (strain C7 / ATCC BAA-1331): nadX, L-aspartate dehydrogenase (A6VK38; by sequence model)
- Methanococcus maripaludis (strain DSM 14266 / JCM 13030 / NBRC 101832 / S2 / LL): nadX, L-aspartate dehydrogenase (Q6LZ92; by sequence model)
- Methanococcus vannielii (strain ATCC 35089 / DSM 1224 / JCM 13029 / OCM 148 / SB): nadX, L-aspartate dehydrogenase (A6USM7; by sequence model)
- Methanopyrus kandleri (strain AV19 / DSM 6324 / JCM 9639 / NBRC 100938): nadX, L-aspartate dehydrogenase (Q8TZ45; by sequence model)
- Methanosarcina acetivorans (strain ATCC 35395 / DSM 2834 / JCM 12185 / C2A): nadX, L-aspartate dehydrogenase (Q8TS47; by sequence model)
- Methanosarcina barkeri (strain Fusaro / DSM 804): nadX, L-aspartate dehydrogenase (Q46BD6; by sequence model)
- Methanosarcina mazei (strain ATCC BAA-159 / DSM 3647 / Goe1 / Go1 / JCM 11833 / OCM 88) (Methanosarcina frisia): nadX, L-aspartate dehydrogenase (Q8PV99; by sequence model)
- Methanospirillum hungatei JF-1 (strain ATCC 27890 / DSM 864 / NBRC 100397 / JF-1): nadX, L-aspartate dehydrogenase (Q2FSK9; by sequence model)
- Methanothermobacter thermautotrophicus (strain ATCC 29096 / DSM 1053 / JCM 10044 / NBRC 100330 / Delta H) (Methanobacterium thermoautotrophicum): nadX, L-aspartate dehydrogenase (O27054; by sequence model)
- Nitrosopumilus maritimus (strain SCM1): nadX, L-aspartate dehydrogenase (A9A1F7; by sequence model)
- Polaromonas sp. (strain JS666 / ATCC BAA-500): nadX, L-aspartate dehydrogenase (Q126F5; by sequence model)
- Pseudomonas aeruginosa (strain ATCC 15692 / DSM 22644 / CIP 104116 / JCM 14847 / LMG 12228 / 1C / PRS 101 / PAO1): nadX, L-aspartate dehydrogenase (Q9HYA4; by sequence model)
- Psychrobacter cryohalolentis (strain ATCC BAA-1226 / DSM 17306 / VKM B-2378 / K5): nadX, L-aspartate dehydrogenase (Q1QBB6; by sequence model)
- Ralstonia nicotianae (strain ATCC BAA-1114 / GMI1000) (Ralstonia solanacearum): nadX, L-aspartate dehydrogenase (Q8XRV9; by sequence model)
- Ralstonia pickettii (strain 12J): nadX, L-aspartate dehydrogenase (B2UJ42; by sequence model)
- Ruegeria pomeroyi (strain ATCC 700808 / DSM 15171 / DSS-3) (Silicibacter pomeroyi): nadX, L-aspartate dehydrogenase (Q5LPG8; by sequence model)
- Serratia proteamaculans (strain 568): nadX, L-aspartate dehydrogenase (A8GIW3; by sequence model)
- Thermotoga sp. (strain RQ2): nadX, L-aspartate dehydrogenase (B1LB32; by sequence model)

Literature: PMID:12496312
